# KLRC2+KLRD1
Organism: Homo sapiens
Identifier: complex of P26717_Q13241

Regulation collected from pathway and interaction resources:
- HLA-E (HLA class I histocompatibility antigen, alpha chain E) acts on KLRC2+KLRD1 [CellChatDB, CellPhoneDB, HPMR, ICELLNET; PMID 28484462, 15728498, 24223577, 9486650, 15771571]

Intercellular roles and location: adhesion, cell adhesion, cell surface, extracellular, plasma membrane, plasma membrane transmembrane, receptor, transmembrane